Possible Homo sapiens genes, matched automatically to the figure's text: DAXX, GRB2, GAB1, DUSP8, IRS1, ATF2, ELK1
Possible Mus musculus genes, matched automatically to the figure's text: Daxx, Grb2, Gab1, Dusp8, Irs1

Caption: Simplified scheme of Sapk/Jnk signaling pathway showing significant enrichment (Benjamini–Hochberg corrected p = 1.11E-03) by transcripts differentially expressed in in white adipose tissue of MG (methylglyoxal)-treated HHTg (hereditary hypetriglyceridaemic) male rats compared to controls. The effect of MG on expression is shown in shades of green (downregulation) or red (upregulation). Created with Path Designer module, Ingenuity Pathways Analysis.
Paper: Adverse Effects of Methylglyoxal on Transcriptome and Metabolic Changes in Visceral Adipose Tissue in a Prediabetic Rat Model. Martina Hüttl, et al. Antioxidants (Basel). 2020 Sep;9(9):803. PMC7555565, F5
Pathway figure: Adverse Effects of Methylglyoxal on Transcriptome and Metabolic Changes in Visceral Adipose Tissue in a Prediabetic Rat Model
